Deoxycholic Acid (part 8 of 11)
Homo sapiens, Comparative Toxicogenomics Database, MeSH D003840

- [Glycochenodeoxycholic Acid co-treated with Deoxycholic Acid co-treated with Chenodeoxycholic Acid co-treated with Glycodeoxycholic Acid co-treated with Glycocholic Acid co-treated with Cyclosporine] results in decreased expression of MMUT mRNA (PMID 33819548)
- [Glycochenodeoxycholic Acid co-treated with Deoxycholic Acid co-treated with Chenodeoxycholic Acid co-treated with Glycodeoxycholic Acid co-treated with Glycocholic Acid co-treated with nefazodone] results in decreased expression of MMUT mRNA (PMID 33819548)
- [Glycochenodeoxycholic Acid co-treated with Deoxycholic Acid co-treated with Chenodeoxycholic Acid co-treated with Glycodeoxycholic Acid co-treated with Glycocholic Acid co-treated with Tartrazine] results in decreased expression of MMUT mRNA (PMID 33819548)
- [Glycochenodeoxycholic Acid co-treated with Deoxycholic Acid co-treated with Chenodeoxycholic Acid co-treated with Glycodeoxycholic Acid co-treated with Glycocholic Acid] results in decreased expression of MMUT mRNA (PMID 33819548)
- [Glycochenodeoxycholic Acid co-treated with Deoxycholic Acid co-treated with Chenodeoxycholic Acid co-treated with Glycodeoxycholic Acid co-treated with Glycocholic Acid] results in decreased expression of MRC1 mRNA (PMID 34589561)
- [Triclosan co-treated with Glycochenodeoxycholic Acid co-treated with Deoxycholic Acid co-treated with Chenodeoxycholic Acid co-treated with Glycodeoxycholic Acid co-treated with Glycocholic Acid] results in decreased expression of MRC1 mRNA (PMID 34589561)
- MTF1 protein affects the reaction [Deoxycholic Acid results in increased expression of MT1M mRNA] (PMID 32661532)
- MTF1 protein affects the reaction [Deoxycholic Acid results in increased expression of MT2A mRNA] (PMID 32661532)
- [Glycochenodeoxycholic Acid co-treated with Deoxycholic Acid co-treated with Chenodeoxycholic Acid co-treated with Glycodeoxycholic Acid co-treated with Glycocholic Acid co-treated with 6-hydroxy-5-((p- sulfophenyl)azo)-2-naphthalenesulfonic acid disodium salt] results in decreased expression of MTTP mRNA (PMID 33819548)
- [Glycochenodeoxycholic Acid co-treated with Deoxycholic Acid co-treated with Chenodeoxycholic Acid co-treated with Glycodeoxycholic Acid co-treated with Glycocholic Acid co-treated with Acetaminophen] results in decreased expression of MTTP mRNA (PMID 33819548)
- [Glycochenodeoxycholic Acid co-treated with Deoxycholic Acid co-treated with Chenodeoxycholic Acid co-treated with Glycodeoxycholic Acid co-treated with Glycocholic Acid co-treated with Atazanavir Sulfate] results in decreased expression of MTTP mRNA (PMID 33819548)
- [Glycochenodeoxycholic Acid co-treated with Deoxycholic Acid co-treated with Chenodeoxycholic Acid co-treated with Glycodeoxycholic Acid co-treated with Glycocholic Acid co-treated with Cyclosporine] results in decreased expression of MTTP mRNA (PMID 33819548)
- [Glycochenodeoxycholic Acid co-treated with Deoxycholic Acid co-treated with Chenodeoxycholic Acid co-treated with Glycodeoxycholic Acid co-treated with Glycocholic Acid co-treated with nefazodone] results in decreased expression of MTTP mRNA (PMID 33819548)
- [Glycochenodeoxycholic Acid co-treated with Deoxycholic Acid co-treated with Chenodeoxycholic Acid co-treated with Glycodeoxycholic Acid co-treated with Glycocholic Acid co-treated with Tartrazine] results in decreased expression of MTTP mRNA (PMID 33819548)
- [Glycochenodeoxycholic Acid co-treated with Deoxycholic Acid co-treated with Chenodeoxycholic Acid co-treated with Glycodeoxycholic Acid co-treated with Glycocholic Acid] results in decreased expression of MTTP mRNA (PMID 33819548)
- [Tartrazine co-treated with Glycochenodeoxycholic Acid co-treated with Deoxycholic Acid co-treated with Chenodeoxycholic Acid co-treated with Glycodeoxycholic Acid co-treated with Glycocholic Acid] results in decreased expression of MTTP mRNA (PMID 34589561)
- [Triclosan co-treated with Glycochenodeoxycholic Acid co-treated with Deoxycholic Acid co-treated with Chenodeoxycholic Acid co-treated with Glycodeoxycholic Acid co-treated with Glycocholic Acid] results in increased expression of MX1 mRNA (PMID 34589561)
- [Triclosan co-treated with Glycochenodeoxycholic Acid co-treated with Deoxycholic Acid co-treated with Chenodeoxycholic Acid co-treated with Glycodeoxycholic Acid co-treated with Glycocholic Acid] results in increased expression of MX2 mRNA (PMID 34589561)
- [6-hydroxy-5-((p- sulfophenyl)azo)-2-naphthalenesulfonic acid disodium salt co-treated with Glycochenodeoxycholic Acid co-treated with Deoxycholic Acid co-treated with Chenodeoxycholic Acid co-treated with Glycodeoxycholic Acid co-treated with Glycocholic Acid] results in increased expression of MYOT mRNA (PMID 34589561)
- NAIP protein results in decreased susceptibility to Deoxycholic Acid (PMID 12507930)
- [Glycochenodeoxycholic Acid co-treated with Deoxycholic Acid co-treated with Chenodeoxycholic Acid co-treated with Glycodeoxycholic Acid co-treated with Glycocholic Acid] results in increased expression of NCF2 mRNA (PMID 34589561)
- Deoxycholic Acid metabolite promotes the reaction [NR1I2 protein binds to NCOA1 protein] (PMID 27871908)
- [Acetaminophen co-treated with Glycochenodeoxycholic Acid co-treated with Deoxycholic Acid co-treated with Chenodeoxycholic Acid co-treated with Glycodeoxycholic Acid co-treated with Glycocholic Acid] results in increased expression of NEBL mRNA (PMID 34589561)
- [6-hydroxy-5-((p- sulfophenyl)azo)-2-naphthalenesulfonic acid disodium salt co-treated with Glycochenodeoxycholic Acid co-treated with Deoxycholic Acid co-treated with Chenodeoxycholic Acid co-treated with Glycodeoxycholic Acid co-treated with Glycocholic Acid] results in increased expression of NEFL mRNA (PMID 34589561)
- [Glycochenodeoxycholic Acid co-treated with Deoxycholic Acid co-treated with Chenodeoxycholic Acid co-treated with Glycodeoxycholic Acid co-treated with Glycocholic Acid] results in increased expression of NEFL mRNA (PMID 34589561)
- NFKB1 protein results in decreased susceptibility to Deoxycholic Acid (PMID 12507930)
- benzyloxycarbonyl-isoleucyl-glutamyl(O-tert-butyl)-alanyl-leucinal promotes the reaction [Deoxycholic Acid results in increased phosphorylation of NFKBIA protein] (PMID 17644113)
- benzyloxycarbonylleucyl-leucyl-leucine aldehyde promotes the reaction [Deoxycholic Acid results in increased phosphorylation of NFKBIA protein] (PMID 17644113)
- lactacystin promotes the reaction [Deoxycholic Acid results in increased phosphorylation of NFKBIA protein] (PMID 17644113)
- [Glycochenodeoxycholic Acid co-treated with Deoxycholic Acid co-treated with Chenodeoxycholic Acid co-treated with Glycodeoxycholic Acid co-treated with Glycocholic Acid co-treated with Atazanavir Sulfate] results in increased expression of NFXL1 mRNA (PMID 33819548)
- [Glycochenodeoxycholic Acid co-treated with Deoxycholic Acid co-treated with Chenodeoxycholic Acid co-treated with Glycodeoxycholic Acid co-treated with Glycocholic Acid co-treated with Cyclosporine] results in increased expression of NFXL1 mRNA (PMID 33819548)
- [Glycochenodeoxycholic Acid co-treated with Deoxycholic Acid co-treated with Chenodeoxycholic Acid co-treated with Glycodeoxycholic Acid co-treated with Glycocholic Acid co-treated with nefazodone] results in increased expression of NFXL1 mRNA (PMID 33819548)
- [Cyclosporine co-treated with Glycochenodeoxycholic Acid co-treated with Deoxycholic Acid co-treated with Chenodeoxycholic Acid co-treated with Glycodeoxycholic Acid co-treated with Glycocholic Acid] results in decreased expression of NQO1 mRNA (PMID 32152650)
- [Cyclosporine co-treated with Glycochenodeoxycholic Acid co-treated with Deoxycholic Acid co-treated with Chenodeoxycholic Acid co-treated with Glycodeoxycholic Acid co-treated with Glycocholic Acid] results in increased expression of NQO2 mRNA (PMID 32152650)
- [Glycochenodeoxycholic Acid co-treated with Deoxycholic Acid co-treated with Chenodeoxycholic Acid co-treated with Glycodeoxycholic Acid co-treated with Glycocholic Acid co-treated with Acetaminophen] results in decreased expression of NR0B2 mRNA (PMID 33819548)
- [Glycochenodeoxycholic Acid co-treated with Deoxycholic Acid co-treated with Chenodeoxycholic Acid co-treated with Glycodeoxycholic Acid co-treated with Glycocholic Acid co-treated with Tartrazine] results in decreased expression of NR0B2 mRNA (PMID 33819548)
- [Glycochenodeoxycholic Acid co-treated with Deoxycholic Acid co-treated with Chenodeoxycholic Acid co-treated with Glycodeoxycholic Acid co-treated with Glycocholic Acid co-treated with Triclosan] results in increased expression of NR0B2 mRNA (PMID 33819548)
- [Glycochenodeoxycholic Acid co-treated with Deoxycholic Acid co-treated with Chenodeoxycholic Acid co-treated with Glycodeoxycholic Acid co-treated with Glycocholic Acid] results in increased expression of NR0B2 mRNA (PMID 33819548)
- [Glycochenodeoxycholic Acid co-treated with Deoxycholic Acid co-treated with Chenodeoxycholic Acid co-treated with Glycodeoxycholic Acid co-treated with Glycocholic Acid co-treated with Cyclosporine] results in increased expression of NR1H2 mRNA (PMID 33819548)
- [Glycochenodeoxycholic Acid co-treated with Deoxycholic Acid co-treated with Chenodeoxycholic Acid co-treated with Glycodeoxycholic Acid co-treated with Glycocholic Acid co-treated with nefazodone] results in increased expression of NR1H2 mRNA (PMID 33819548)
- [Glycochenodeoxycholic Acid co-treated with Deoxycholic Acid co-treated with Chenodeoxycholic Acid co-treated with Glycodeoxycholic Acid co-treated with Glycocholic Acid co-treated with Acetaminophen] results in decreased expression of NR1H3 mRNA (PMID 33819548)
- [Glycochenodeoxycholic Acid co-treated with Deoxycholic Acid co-treated with Chenodeoxycholic Acid co-treated with Glycodeoxycholic Acid co-treated with Glycocholic Acid co-treated with Atazanavir Sulfate] results in decreased expression of NR1H3 mRNA (PMID 33819548)
- [Glycochenodeoxycholic Acid co-treated with Deoxycholic Acid co-treated with Chenodeoxycholic Acid co-treated with Glycodeoxycholic Acid co-treated with Glycocholic Acid co-treated with Cyclosporine] results in decreased expression of NR1H3 mRNA (PMID 33819548)
- [Glycochenodeoxycholic Acid co-treated with Deoxycholic Acid co-treated with Chenodeoxycholic Acid co-treated with Glycodeoxycholic Acid co-treated with Glycocholic Acid co-treated with nefazodone] results in decreased expression of NR1H3 mRNA (PMID 33819548)
- [Atazanavir Sulfate co-treated with Glycochenodeoxycholic Acid co-treated with Deoxycholic Acid co-treated with Chenodeoxycholic Acid co-treated with Glycodeoxycholic Acid co-treated with Glycocholic Acid] results in decreased expression of NR1H4 mRNA (PMID 32152650)
- [Cyclosporine co-treated with Glycochenodeoxycholic Acid co-treated with Deoxycholic Acid co-treated with Chenodeoxycholic Acid co-treated with Glycodeoxycholic Acid co-treated with Glycocholic Acid] results in decreased expression of NR1H4 mRNA (PMID 32152650)
- Deoxycholic Acid analog binds to and results in increased activity of NR1H4 protein (PMID 13130122)
- Deoxycholic Acid binds to and results in increased activity of NR1H4 protein (PMID 13130122)
- Deoxycholic Acid inhibits the reaction [Chenodeoxycholic Acid results in increased activity of NR1H4 protein] (PMID 25257666)
- [Glycochenodeoxycholic Acid co-treated with Deoxycholic Acid co-treated with Chenodeoxycholic Acid co-treated with Glycodeoxycholic Acid co-treated with Glycocholic Acid co-treated with Acetaminophen] results in decreased expression of NR1H4 mRNA (PMID 33819548)
- [Glycochenodeoxycholic Acid co-treated with Deoxycholic Acid co-treated with Chenodeoxycholic Acid co-treated with Glycodeoxycholic Acid co-treated with Glycocholic Acid co-treated with Tartrazine] results in decreased expression of NR1H4 mRNA (PMID 33819548)
- [Glycochenodeoxycholic Acid co-treated with Deoxycholic Acid co-treated with Chenodeoxycholic Acid co-treated with Glycodeoxycholic Acid co-treated with Glycocholic Acid co-treated with Triclosan] results in decreased expression of NR1H4 mRNA (PMID 33819548)
- [nefazodone co-treated with Glycochenodeoxycholic Acid co-treated with Deoxycholic Acid co-treated with Chenodeoxycholic Acid co-treated with Glycodeoxycholic Acid co-treated with Glycocholic Acid] results in decreased expression of NR1H4 mRNA (PMID 32152650)
- [Atazanavir Sulfate co-treated with Glycochenodeoxycholic Acid co-treated with Deoxycholic Acid co-treated with Chenodeoxycholic Acid co-treated with Glycodeoxycholic Acid co-treated with Glycocholic Acid] results in decreased expression of NR1I2 mRNA (PMID 32152650)
- [Cyclosporine co-treated with Glycochenodeoxycholic Acid co-treated with Deoxycholic Acid co-treated with Chenodeoxycholic Acid co-treated with Glycodeoxycholic Acid co-treated with Glycocholic Acid] results in decreased expression of NR1I2 mRNA (PMID 32152650)
- Deoxycholic Acid metabolite binds to and results in increased activity of NR1I2 protein (PMID 27871908)
- [Glycochenodeoxycholic Acid co-treated with Deoxycholic Acid co-treated with Chenodeoxycholic Acid co-treated with Glycodeoxycholic Acid co-treated with Glycocholic Acid co-treated with Acetaminophen] results in decreased expression of NR1I2 mRNA (PMID 33819548)
- [Glycochenodeoxycholic Acid co-treated with Deoxycholic Acid co-treated with Chenodeoxycholic Acid co-treated with Glycodeoxycholic Acid co-treated with Glycocholic Acid co-treated with Tartrazine] results in decreased expression of NR1I2 mRNA (PMID 33819548)
- [Atazanavir Sulfate co-treated with Glycochenodeoxycholic Acid co-treated with Deoxycholic Acid co-treated with Chenodeoxycholic Acid co-treated with Glycodeoxycholic Acid co-treated with Glycocholic Acid] results in decreased expression of NR1I3 mRNA (PMID 32152650)
- [Cyclosporine co-treated with Glycochenodeoxycholic Acid co-treated with Deoxycholic Acid co-treated with Chenodeoxycholic Acid co-treated with Glycodeoxycholic Acid co-treated with Glycocholic Acid] results in decreased expression of NR1I3 mRNA (PMID 32152650)
- [Glycochenodeoxycholic Acid co-treated with Deoxycholic Acid co-treated with Chenodeoxycholic Acid co-treated with Glycodeoxycholic Acid co-treated with Glycocholic Acid co-treated with Acetaminophen] results in decreased expression of NR1I3 mRNA (PMID 33819548)
- [Glycochenodeoxycholic Acid co-treated with Deoxycholic Acid co-treated with Chenodeoxycholic Acid co-treated with Glycodeoxycholic Acid co-treated with Glycocholic Acid co-treated with Tartrazine] results in decreased expression of NR1I3 mRNA (PMID 33819548)
- [Glycochenodeoxycholic Acid co-treated with Deoxycholic Acid co-treated with Chenodeoxycholic Acid co-treated with Glycodeoxycholic Acid co-treated with Glycocholic Acid co-treated with Triclosan] results in decreased expression of NR1I3 mRNA (PMID 33819548)
- [nefazodone co-treated with Glycochenodeoxycholic Acid co-treated with Deoxycholic Acid co-treated with Chenodeoxycholic Acid co-treated with Glycodeoxycholic Acid co-treated with Glycocholic Acid] results in decreased expression of NR1I3 mRNA (PMID 32152650)
- NRAS affects the reaction [Deoxycholic Acid results in increased expression of PTGS2] (PMID 18444174)
- [Triclosan co-treated with Glycochenodeoxycholic Acid co-treated with Deoxycholic Acid co-treated with Chenodeoxycholic Acid co-treated with Glycodeoxycholic Acid co-treated with Glycocholic Acid] results in increased expression of OAS1 mRNA (PMID 34589561)
- [Triclosan co-treated with Glycochenodeoxycholic Acid co-treated with Deoxycholic Acid co-treated with Chenodeoxycholic Acid co-treated with Glycodeoxycholic Acid co-treated with Glycocholic Acid] results in increased expression of OAS2 mRNA (PMID 34589561)
- [Triclosan co-treated with Glycochenodeoxycholic Acid co-treated with Deoxycholic Acid co-treated with Chenodeoxycholic Acid co-treated with Glycodeoxycholic Acid co-treated with Glycocholic Acid] results in increased expression of OASL mRNA (PMID 34589561)
- [6-hydroxy-5-((p- sulfophenyl)azo)-2-naphthalenesulfonic acid disodium salt co-treated with Glycochenodeoxycholic Acid co-treated with Deoxycholic Acid co-treated with Chenodeoxycholic Acid co-treated with Glycodeoxycholic Acid co-treated with Glycocholic Acid] results in increased expression of OLMALINC mRNA (PMID 34589561)
- [Glycochenodeoxycholic Acid co-treated with Deoxycholic Acid co-treated with Chenodeoxycholic Acid co-treated with Glycodeoxycholic Acid co-treated with Glycocholic Acid] results in decreased expression of OTC mRNA (PMID 34589561)
- [Tartrazine co-treated with Glycochenodeoxycholic Acid co-treated with Deoxycholic Acid co-treated with Chenodeoxycholic Acid co-treated with Glycodeoxycholic Acid co-treated with Glycocholic Acid] results in decreased expression of OTC mRNA (PMID 34589561)
- [Triclosan co-treated with Glycochenodeoxycholic Acid co-treated with Deoxycholic Acid co-treated with Chenodeoxycholic Acid co-treated with Glycodeoxycholic Acid co-treated with Glycocholic Acid] results in decreased expression of OTC mRNA (PMID 34589561)
- [Glycochenodeoxycholic Acid co-treated with Deoxycholic Acid co-treated with Chenodeoxycholic Acid co-treated with Glycodeoxycholic Acid co-treated with Glycocholic Acid] results in increased expression of PAGE4 mRNA (PMID 34589561)
- [Glycochenodeoxycholic Acid co-treated with Deoxycholic Acid co-treated with Chenodeoxycholic Acid co-treated with Glycodeoxycholic Acid co-treated with Glycocholic Acid co-treated with 6-hydroxy-5-((p- sulfophenyl)azo)-2-naphthalenesulfonic acid disodium salt] results in increased expression of PAH mRNA (PMID 33819548)
- [Glycochenodeoxycholic Acid co-treated with Deoxycholic Acid co-treated with Chenodeoxycholic Acid co-treated with Glycodeoxycholic Acid co-treated with Glycocholic Acid co-treated with Acetaminophen] results in decreased expression of PAH mRNA (PMID 33819548)
- [Glycochenodeoxycholic Acid co-treated with Deoxycholic Acid co-treated with Chenodeoxycholic Acid co-treated with Glycodeoxycholic Acid co-treated with Glycocholic Acid co-treated with Atazanavir Sulfate] results in decreased expression of PAH mRNA (PMID 33819548)
- [Glycochenodeoxycholic Acid co-treated with Deoxycholic Acid co-treated with Chenodeoxycholic Acid co-treated with Glycodeoxycholic Acid co-treated with Glycocholic Acid co-treated with Cyclosporine] results in decreased expression of PAH mRNA (PMID 33819548)
- [Glycochenodeoxycholic Acid co-treated with Deoxycholic Acid co-treated with Chenodeoxycholic Acid co-treated with Glycodeoxycholic Acid co-treated with Glycocholic Acid co-treated with nefazodone] results in decreased expression of PAH mRNA (PMID 33819548)
- [Glycochenodeoxycholic Acid co-treated with Deoxycholic Acid co-treated with Chenodeoxycholic Acid co-treated with Glycodeoxycholic Acid co-treated with Glycocholic Acid co-treated with Tartrazine] results in decreased expression of PAH mRNA (PMID 33819548)
- [Glycochenodeoxycholic Acid co-treated with Deoxycholic Acid co-treated with Chenodeoxycholic Acid co-treated with Glycodeoxycholic Acid co-treated with Glycocholic Acid] results in decreased expression of PAH mRNA (PMID 33819548)
- [Glycochenodeoxycholic Acid co-treated with Deoxycholic Acid co-treated with Chenodeoxycholic Acid co-treated with Glycodeoxycholic Acid co-treated with Glycocholic Acid] results in increased expression of PALMD mRNA (PMID 34589561)
- Aspirin inhibits the reaction [Deoxycholic Acid results in increased cleavage of PARP1 protein] (PMID 17644113)
- cobaltiprotoporphyrin inhibits the reaction [Deoxycholic Acid results in increased cleavage of PARP1 protein] (PMID 21362092)
- [Glycochenodeoxycholic Acid co-treated with Deoxycholic Acid co-treated with Chenodeoxycholic Acid co-treated with Glycodeoxycholic Acid co-treated with Glycocholic Acid] results in decreased expression of PCK1 mRNA (PMID 34589561)
- [Triclosan co-treated with Glycochenodeoxycholic Acid co-treated with Deoxycholic Acid co-treated with Chenodeoxycholic Acid co-treated with Glycodeoxycholic Acid co-treated with Glycocholic Acid] results in decreased expression of PCK1 mRNA (PMID 34589561)
- [Glycochenodeoxycholic Acid co-treated with Deoxycholic Acid co-treated with Chenodeoxycholic Acid co-treated with Glycodeoxycholic Acid co-treated with Glycocholic Acid] results in increased expression of PDE7B mRNA (PMID 34589561)
- [6-hydroxy-5-((p- sulfophenyl)azo)-2-naphthalenesulfonic acid disodium salt co-treated with Glycochenodeoxycholic Acid co-treated with Deoxycholic Acid co-treated with Chenodeoxycholic Acid co-treated with Glycodeoxycholic Acid co-treated with Glycocholic Acid] results in increased expression of PEG10 mRNA (PMID 34589561)
- [Glycochenodeoxycholic Acid co-treated with Deoxycholic Acid co-treated with Chenodeoxycholic Acid co-treated with Glycodeoxycholic Acid co-treated with Glycocholic Acid] results in increased expression of PEG10 mRNA (PMID 34589561)
- [Glycochenodeoxycholic Acid co-treated with Deoxycholic Acid co-treated with Chenodeoxycholic Acid co-treated with Glycodeoxycholic Acid co-treated with Glycocholic Acid] results in decreased expression of PGLYRP2 mRNA (PMID 34589561)
- [Triclosan co-treated with Glycochenodeoxycholic Acid co-treated with Deoxycholic Acid co-treated with Chenodeoxycholic Acid co-treated with Glycodeoxycholic Acid co-treated with Glycocholic Acid] results in decreased expression of PGLYRP2 mRNA (PMID 34589561)
- [Tartrazine co-treated with Glycochenodeoxycholic Acid co-treated with Deoxycholic Acid co-treated with Chenodeoxycholic Acid co-treated with Glycodeoxycholic Acid co-treated with Glycocholic Acid] results in increased expression of PI3 mRNA (PMID 34589561)
- [Glycochenodeoxycholic Acid co-treated with Deoxycholic Acid co-treated with Chenodeoxycholic Acid co-treated with Glycodeoxycholic Acid co-treated with Glycocholic Acid co-treated with 6-hydroxy-5-((p- sulfophenyl)azo)-2-naphthalenesulfonic acid disodium salt] results in increased expression of PIK3C2A mRNA (PMID 33819548)
- [Glycochenodeoxycholic Acid co-treated with Deoxycholic Acid co-treated with Chenodeoxycholic Acid co-treated with Glycodeoxycholic Acid co-treated with Glycocholic Acid co-treated with Acetaminophen] results in increased expression of PIK3C2A mRNA (PMID 33819548)
- [Glycochenodeoxycholic Acid co-treated with Deoxycholic Acid co-treated with Chenodeoxycholic Acid co-treated with Glycodeoxycholic Acid co-treated with Glycocholic Acid co-treated with Tartrazine] results in increased expression of PIK3C2A mRNA (PMID 33819548)
- [Glycochenodeoxycholic Acid co-treated with Deoxycholic Acid co-treated with Chenodeoxycholic Acid co-treated with Glycodeoxycholic Acid co-treated with Glycocholic Acid co-treated with Triclosan] results in decreased expression of PIK3C2A mRNA (PMID 33819548)
- [Glycochenodeoxycholic Acid co-treated with Deoxycholic Acid co-treated with Chenodeoxycholic Acid co-treated with Glycodeoxycholic Acid co-treated with Glycocholic Acid] results in increased expression of PIK3C2A mRNA (PMID 33819548)
- [Cyclosporine co-treated with Glycochenodeoxycholic Acid co-treated with Deoxycholic Acid co-treated with Chenodeoxycholic Acid co-treated with Glycodeoxycholic Acid co-treated with Glycocholic Acid] results in decreased expression of PIK3C2B mRNA (PMID 32152650)
- [nefazodone co-treated with Glycochenodeoxycholic Acid co-treated with Deoxycholic Acid co-treated with Chenodeoxycholic Acid co-treated with Glycodeoxycholic Acid co-treated with Glycocholic Acid] results in decreased expression of PIK3C2B mRNA (PMID 32152650)
- [Atazanavir Sulfate co-treated with Glycochenodeoxycholic Acid co-treated with Deoxycholic Acid co-treated with Chenodeoxycholic Acid co-treated with Glycodeoxycholic Acid co-treated with Glycocholic Acid] results in decreased expression of PIK3C2G mRNA (PMID 32152650)
- [Cyclosporine co-treated with Glycochenodeoxycholic Acid co-treated with Deoxycholic Acid co-treated with Chenodeoxycholic Acid co-treated with Glycodeoxycholic Acid co-treated with Glycocholic Acid] results in decreased expression of PIK3C2G mRNA (PMID 32152650)
- [Glycochenodeoxycholic Acid co-treated with Deoxycholic Acid co-treated with Chenodeoxycholic Acid co-treated with Glycodeoxycholic Acid co-treated with Glycocholic Acid co-treated with Acetaminophen] results in decreased expression of PIK3C2G mRNA (PMID 33819548)
- [Glycochenodeoxycholic Acid co-treated with Deoxycholic Acid co-treated with Chenodeoxycholic Acid co-treated with Glycodeoxycholic Acid co-treated with Glycocholic Acid co-treated with Tartrazine] results in decreased expression of PIK3C2G mRNA (PMID 33819548)
- [Glycochenodeoxycholic Acid co-treated with Deoxycholic Acid co-treated with Chenodeoxycholic Acid co-treated with Glycodeoxycholic Acid co-treated with Glycocholic Acid co-treated with Triclosan] results in decreased expression of PIK3C2G mRNA (PMID 33819548)
- [Glycochenodeoxycholic Acid co-treated with Deoxycholic Acid co-treated with Chenodeoxycholic Acid co-treated with Glycodeoxycholic Acid co-treated with Glycocholic Acid] results in decreased expression of PIK3C2G mRNA (PMID 33819548)
- [nefazodone co-treated with Glycochenodeoxycholic Acid co-treated with Deoxycholic Acid co-treated with Chenodeoxycholic Acid co-treated with Glycodeoxycholic Acid co-treated with Glycocholic Acid] results in decreased expression of PIK3C2G mRNA (PMID 32152650)
- [Cyclosporine co-treated with Glycochenodeoxycholic Acid co-treated with Deoxycholic Acid co-treated with Chenodeoxycholic Acid co-treated with Glycodeoxycholic Acid co-treated with Glycocholic Acid] results in decreased expression of PIK3C3 mRNA (PMID 32152650)
- [nefazodone co-treated with Glycochenodeoxycholic Acid co-treated with Deoxycholic Acid co-treated with Chenodeoxycholic Acid co-treated with Glycodeoxycholic Acid co-treated with Glycocholic Acid] results in decreased expression of PIK3C3 mRNA (PMID 32152650)
- [Atazanavir Sulfate co-treated with Glycochenodeoxycholic Acid co-treated with Deoxycholic Acid co-treated with Chenodeoxycholic Acid co-treated with Glycodeoxycholic Acid co-treated with Glycocholic Acid] results in decreased expression of PIK3R1 mRNA (PMID 32152650)
- [Cyclosporine co-treated with Glycochenodeoxycholic Acid co-treated with Deoxycholic Acid co-treated with Chenodeoxycholic Acid co-treated with Glycodeoxycholic Acid co-treated with Glycocholic Acid] results in decreased expression of PIK3R1 mRNA (PMID 32152650)
- [nefazodone co-treated with Glycochenodeoxycholic Acid co-treated with Deoxycholic Acid co-treated with Chenodeoxycholic Acid co-treated with Glycodeoxycholic Acid co-treated with Glycocholic Acid] results in decreased expression of PIK3R1 mRNA (PMID 32152650)
- [Glycochenodeoxycholic Acid co-treated with Deoxycholic Acid co-treated with Chenodeoxycholic Acid co-treated with Glycodeoxycholic Acid co-treated with Glycocholic Acid co-treated with Acetaminophen] results in increased expression of PIK3R3 mRNA (PMID 33819548)
- [Glycochenodeoxycholic Acid co-treated with Deoxycholic Acid co-treated with Chenodeoxycholic Acid co-treated with Glycodeoxycholic Acid co-treated with Glycocholic Acid co-treated with Tartrazine] results in increased expression of PIK3R3 mRNA (PMID 33819548)
- [Glycochenodeoxycholic Acid co-treated with Deoxycholic Acid co-treated with Chenodeoxycholic Acid co-treated with Glycodeoxycholic Acid co-treated with Glycocholic Acid co-treated with Triclosan] results in increased expression of PIK3R3 mRNA (PMID 33819548)
- PIP5K1C protein results in decreased susceptibility to Deoxycholic Acid (PMID 12507930)
- [Triclosan co-treated with Glycochenodeoxycholic Acid co-treated with Deoxycholic Acid co-treated with Chenodeoxycholic Acid co-treated with Glycodeoxycholic Acid co-treated with Glycocholic Acid] results in decreased expression of PIPOX mRNA (PMID 34589561)
- [Glycochenodeoxycholic Acid co-treated with Deoxycholic Acid co-treated with Chenodeoxycholic Acid co-treated with Glycodeoxycholic Acid co-treated with Glycocholic Acid] results in decreased expression of PKLR mRNA (PMID 34589561)
- [Triclosan co-treated with Glycochenodeoxycholic Acid co-treated with Deoxycholic Acid co-treated with Chenodeoxycholic Acid co-treated with Glycodeoxycholic Acid co-treated with Glycocholic Acid] results in decreased expression of PKLR mRNA (PMID 34589561)
- [6-hydroxy-5-((p- sulfophenyl)azo)-2-naphthalenesulfonic acid disodium salt co-treated with Glycochenodeoxycholic Acid co-treated with Deoxycholic Acid co-treated with Chenodeoxycholic Acid co-treated with Glycodeoxycholic Acid co-treated with Glycocholic Acid] results in decreased expression of PLAC8 mRNA (PMID 34589561)
